O-acetyl-ADP-D-ribose carboxylesterase
KEGG reaction R12391

[Equation]
O-Acetyl-ADP-ribose + H2O <=> ADP-ribose + Acetate

[Compounds]
  H2O (C00001, H2O)
  Acetate (C00033, C2H4O2)
  ADP-ribose (C00301, C15H23N5O14P2)
  O-Acetyl-ADP-ribose (C20658, C17H25N5O15P2)

[Substrate-product pairs]
  ADP-ribose / O-Acetyl-ADP-ribose (RC00055)
  Acetate / O-Acetyl-ADP-ribose (RC00523)

[Enzymes]
  O-acetyl-ADP-ribose deacetylase (EC 3.1.1.106)

[Orthologs]
  O-acetyl-ADP-ribose deacetylase (MACROD, ymdB, K23518): human MACROD2, MACROD1; Arabidopsis AT2G40600; E. coli ymdB
